MNXR201075: reaction in the MetaNetX namespace

Reaction: L-seryl-[protein] (MNXM1091328) + butanoyl-CoA (MNXM1104300) = O-butanoyl-L-seryl-[protein] (MNXM1563265) + CoA (MNXM727276)
Not balanced or not checked.
Compounds:
- L-seryl-[protein] (MNXM1091328; rheaG:9863)
- butanoyl-CoA (MNXM1104300; chebi:57371), C25H38N7O17P3S, charge -4, SMILES CCCC(=O)SCCNC(=O)CCNC(=O)[C@H](O)C(C)(C)COP(=O)([O-])OP(=O)([O-])OC[C@H]1O[C@@H](N2C=NC3=C2N=CN=C3N)[C@H](O)[C@@H]1OP(=O)([O-])[O-]
- O-butanoyl-L-seryl-[protein] (MNXM1563265; rheaG:17461)
- CoA (MNXM727276; chebi:57287), C21H32N7O16P3S, charge -4, SMILES CC(C)(COP(=O)([O-])OP(=O)([O-])OC[C@H]1O[C@@H](N2C=NC3=C2N=CN=C3N)[C@H](O)[C@@H]1OP(=O)([O-])[O-])[C@@H](O)C(=O)NCCC(=O)NCCS

The same reaction in each source database:
- Rhea 68276: L-seryl-[protein] + butanoyl-CoA = O-butanoyl-L-seryl-[protein] + CoA
